Kinetic measurements of one enzymatic reaction
Escherichia coli: In phosphorous-containing anhydrides (EC 3.6.1), gmm (P32056). Source: Mutational, structural, and kinetic evidence for a dissociative mechanism in the GDP-mannose mannosyl hydrolase reaction (PMID 15966723).
  - forward direction; recombinant; pH 7.2, 37 °C; concentration(unknown compound) 3.333e-09 to 6.667e-09 katal l^-1, Km(GDP-beta-L-fucose) 4.6e-05 ± 7e-06 M, kcat 0.0048 ± 0.0001 s^-1
  - forward direction

Reaction: H2O + GDP-beta-L-fucose <-> GDP + alpha-L-Fucose (SABIO-RK)